albicanol
Mus musculus, Comparative Toxicogenomics Database, MeSH C438910

Interactions in context:
- albicanol inhibits the reaction [Galactose results in increased expression of CASP3 mRNA] (PMID 33761044)
- albicanol inhibits the reaction [Galactose results in increased expression of CASP9 mRNA] (PMID 33761044)
- albicanol inhibits the reaction [Galactose results in decreased activity of CAT protein] (PMID 33761044)
- albicanol inhibits the reaction [Galactose results in decreased expression of GSTP2 protein] (PMID 33761044)
- albicanol inhibits the reaction [Galactose results in decreased expression of HMOX1 protein] (PMID 33761044)
- albicanol inhibits the reaction [Galactose results in increased expression of IL1B mRNA] (PMID 33761044)
- albicanol inhibits the reaction [Galactose results in increased expression of KEAP1 mRNA] (PMID 33761044)
- albicanol inhibits the reaction [Galactose results in increased expression of KEAP1 protein] (PMID 33761044)
- albicanol inhibits the reaction [Galactose results in decreased expression of NFE2L2 mRNA] (PMID 33761044)
- albicanol inhibits the reaction [Galactose results in decreased expression of NFE2L2 protein] (PMID 33761044)
- albicanol inhibits the reaction [Galactose results in decreased expression of NQO1 protein] (PMID 33761044)
- albicanol inhibits the reaction [Galactose results in decreased expression of SOD2 protein] (PMID 33761044)
- albicanol inhibits the reaction [Galactose results in increased expression of TNF mRNA] (PMID 33761044)

Effects on cell and tissue processes:
- albicanol inhibits the reaction [[Galactose results in increased detection of oxidative stress] which results in increased abundance of Malondialdehyde], in Serum (PMID 33761044)
- albicanol inhibits the reaction [[Galactose results in increased detection of oxidative stress] which results in increased abundance of Reactive Oxygen Species], in Serum (PMID 33761044)
- albicanol inhibits the reaction [Galactose results in decreased glutathione peroxidase activity], in Serum (PMID 33761044)
- albicanol inhibits the reaction [Galactose affects learning] (PMID 33761044)
- albicanol inhibits the reaction [Galactose affects memory] (PMID 33761044)
- albicanol inhibits the reaction [Galactose results in decreased superoxide dismutase activity], in Serum (PMID 33761044)
